benzoyl-beta-D-glucopyranose biosynthesis (MetaCyc pathway; reactions matched in BKMS-react)

1. UDP-alpha-D-glucose + benzoic acid = UDP + 1-O-benzoyl-beta-D-glucose
   enzyme:  (EC 2.4.1); sinapate 1-glucosyltransferase (EC 2.4.1.120) [Arabidopsis thaliana UGT84A1, UGT84A2, UGT84A3, UGT84A4]; gallate 1-beta-glucosyltransferase (EC 2.4.1.136); cinnamate beta-D-glucosyltransferase (EC 2.4.1.177) [Arabidopsis thaliana UGT84A1, UGT84A3, UGT84A4]; hydroxymandelonitrile glucosyltransferase (EC 2.4.1.178); cyanohydrin beta-glucosyltransferase (EC 2.4.1.85)
   note: natural substrates
   ids: MetaCyc RXN-11660; BRENDA BS322023
Gene names in square brackets are Swiss-Prot proteins with that EC number.